ITGA2b-ITGB3-CD9-GP1b-CD47 complex
Homo sapiens, CORUM

The isolation of this complex was independent of platelet activation, although a twofold increase in the quantity of CD9 complex was seen after platelet activation by alpha-thrombin in the presence of CaCl2 compared with that present in EDTA.

Synonyms: integrin complex
Functions: plasma membrane; cell adhesion
Cell line: blood cell
Purification: coimmunoprecipitation
Reference: PMID 10429193

Subunits (5):
- CD47 (CD47 molecule): Leukocyte surface antigen CD47
- GP1BA (glycoprotein Ib platelet subunit alpha): Platelet glycoprotein Ib alpha chain
- CD9 (CD9 molecule): CD9 antigen
- ITGA2B (integrin subunit alpha 2b): Integrin alpha-IIb
- ITGB3 (integrin subunit beta 3): Integrin beta-3
